Category: BAFF
Organism: Homo sapiens
Source: CellChatDB, pathway

Members (4):
TNFRSF13B, TNFRSF13C, TNFRSF17, TNFSF13B